MNXR201688: reaction in the MetaNetX namespace

Reaction: 2 Na(+) (MNXM27) [side 1] + taurohyodeoxycholate (MNXM745708) [side 1] = 2 Na(+) (MNXM27) [side 2] + taurohyodeoxycholate (MNXM745708) [side 2]
Mass and charge balanced. Transport between compartments.

The same reaction in each source database:
- Rhea 72167: taurohyodeoxycholate(out) + 2 Na(+)(out) = taurohyodeoxycholate(in) + 2 Na(+)(in)
